Reaction: H2O2 (MNXM732620) + L-tyrosine (MNXM76) = Acceptor (MNXM8975) + 2 H2O (WATER)
Not balanced or not checked.

The same reaction in each source database:
- SABIO-RK: L-Tyrosine + H2O2 = 2 H2O + Oxidized donor
- SABIO-RK: H2O2 + Tyrosine = 2 H2O + Oxidized donor

Names: peroxidase
EC numbers: 1.11.1.7 (peroxidase)
Source identifiers: SABIO-RK 7663, SABIO-RK 7673
MetaNetX MNXR133416
